Csf2: innate immunity interactions
Curated in InnateDB. Organism: Mus musculus.

RELA physically interacts with Csf2 (physical interaction; Csf2 dna). electrophoretic mobility supershift assay, PMID 7623820